Pathway: oxidative phosphorylation
Organism: Colobus guereza (Mantled guereza) (Eastern black-and-white colobus monkey)

Class: Energy metabolism

Member: Cytochrome c oxidase subunit 5A, mitochondrial, gene COX5A, UniProt B0VYX7
  Location: Mitochondrion inner membrane; Peripheral membrane protein; Matrix side
  Function: Component of the cytochrome c oxidase, the last enzyme in the mitochondrial electron transport chain which drives oxidative phosphorylation. The respiratory chain contains 3 multisubunit complexes succinate dehydrogenase (complex II, CII), ubiquinol-cytochrome c oxidoreductase (cytochrome b-c1 complex, complex III, CIII) and cytochrome c oxidase (complex IV, CIV), that cooperate to transfer electrons derived from NADH and succinate to molecular oxygen, creating an electrochemical gradient over the inner membrane that drives transmembrane transport and the ATP synthase. Cytochrome c oxidase is the component of the respiratory chain that catalyzes the reduction of oxygen to water. Electrons originating from reduced cytochrome c in the intermembrane space (IMS) are transferred via the dinuclear copper A center (CU(A)) of subunit 2 and heme A of subunit 1 to the active site in subunit 1, a binuclear center (BNC) formed by heme A3 and copper B (CU(B)). The BNC reduces molecular oxygen to 2 water molecules using 4 electrons from cytochrome c in the IMS and 4 protons from the mitochondrial matrix.
  Evidence for the pathway: by similarity
